Examination of UvrC in its holo form is likely to uncover many crucial details regarding the activity of UvrC in vivo
UvrC Coordinates an O2-Sensitive [4Fe4S] Cofactor. Rebekah M. B. Silva, et al. J Am Chem Soc. ;142(25):10964-10977. PMC7392197, F7

Examination of UvrC in its holo form is likely to uncover many crucial details regarding the activity of UvrC in vivo. Connections between FeS biogenesis machinery and the NER pathway (dashed, black square and dashed, purple square), cellular functions of apo (orange oval), holo (orange oval and cofactor) and aggregated UvrC (gray ovals), the role of O2 sensitivity (solid gray arrow), and DNA-mediated redox signaling with other repair pathways (solid blue, double headed arrow) remain to be explored.

Possible Homo sapiens genes, matched automatically to the figure's text: FES, NR1H2, SLC9C1, MT-CO2
